NAD kinase (gene NADK, UniProt O95544, HMDBP00917, locus 1p36.33); also called Poly(P)/ATP NAD kinase

Organism: Homo sapiens
EC: 2.7.1.23
General function: Involved in NAD+ kinase activity
Domains: NAD_kinase (PF01513)

Reactions
reaction R00104 (experimental data)

Pathways
Nicotinate and nicotinamide metabolism (map00760); Nicotinate and nicotinamide metabolism (map00760)

Associated metabolites
NAD; NADP; Adenosine triphosphate; ADP; NADH

Gene Ontology
Biological process: NADP biosynthetic process; NAD metabolic process; water-soluble vitamin metabolic process; ATP metabolic process
Cellular component: cytosol
Function: nad+ kinase activity; kinase activity; transferase activity, transferring phosphorus-containing groups; transferase activity; catalytic activity
Molecular function: metal ion binding; ATP binding; NAD+ kinase activity
Process: metabolic process

References
PMID 14702039, PMID 15489334, PMID 16710414, PMID 18669648, PMID 19690332, PMID 11594753